MNXR121477: 2-(omega-methylthio)alkylmalate dehydratase

Reaction: 2-(2-methylsulfanyl)propylmaleate + H2O = 3-(3-methylsulfanyl)propylmalate
Mass and charge balanced.
Compounds:
- 2-(2-methylsulfanyl)propylmaleate (MNXM164096; chebi:133500), C8H10O4S, charge -2, SMILES CSCCC/C(=C/C(=O)[O-])C(=O)[O-]
- H2O (WATER; mnx:WATER), H2O, charge 0, SMILES [H]O[H]
- 3-(3-methylsulfanyl)propylmalate (MNXM5503; chebi:133501), C8H12O5S, charge -2, SMILES CSCCCC(C(=O)[O-])C(O)C(=O)[O-]
EC numbers: 4.2.1.170 (2-(omega-methylthio)alkylmalate dehydratase)

The same reaction in each source database:
- MetaCyc RXN-18185: 2-[(2'-methylsulfanyl)propyl]maleate + H2O => 3-[(3'-methylsulfanyl)propyl]malate
- Rhea 50660: 3-(3-methylsulfanyl)propylmalate = 2-(2-methylsulfanyl)propylmaleate + H2O
- ModelSEED rxn43599: H2O + 2-[(2'-methylsulfanyl)propyl]maleate = 3-(3'-Methylthio)propylmalate
